Target: GIMAP4
Organism: Homo sapiens
Identifier: Q9NUV9
Protein name: GTPase IMAP family member 4

Regulation collected from pathway and interaction resources:
Binding partners, no direction known: APP [HINT, InnateDB; PMID 21244100, 21832049]

Intercellular roles and location: intracellular, transmembrane